EC 1.23.1.2: (+)-lariciresinol reductase

Other names: (+)-pinoresinol/(+)-lariciresinol; (+)-pinoresinol-(+)-lariciresinol reductase; pinoresinol/lariciresinol reductase; pinoresinol-lariciresinol reductases
Class: Oxidoreductases (EC 1.-.-.-) > Reducing C-O-C group as acceptor (EC 1.23.-.-) > With NADH or NADPH as donor (EC 1.23.1.-)
Reaction catalysed:
- (-)-secoisolariciresinol + NADP(+) = (+)-lariciresinol + NADPH + H(+)
Rhea reactions: (-)-secoisolariciresinol + NADP(+) = (+)-lariciresinol + NADPH + H(+) (RHEA:34423)
Comments:
- The reaction is catalyzed in vivo in the opposite direction to that shown.
- A multifunctional enzyme that also reduces (+)-pinoresinol (EC 1.23.1.1).
- Isolated from the plants Forsythia intermedia, Thuja plicata (western red cedar), Linum perenne (perennial flax) and Linum corymbulosum.
Pathways recorded on its proteins:
- Aromatic compound metabolism; phenylpropanoid biosynthesis (1)

Swiss-Prot proteins (7 in 6 organisms):
- Forsythia intermedia (Border forsythia) (Forsythia suspensa x Forsythia viridissima): PLR_Fi1 (P93143)
- Linum album (Flax): PLR1 (Q4R0I0)
- Linum corymbulosum (Linum) (Linum strictum subsp. corymbulosum): PLR_Lc1 (B5KRH5)
- Linum usitatissimum (Flax) (Linum humile): PLR_Lu2 (E6Y2X0)
- Sinopodophyllum hexandrum (Himalayan may apple) (Podophyllum hexandrum): PLR (B0LL23)
- Thuja plicata (Western red-cedar) (Giant arborvitae): PLR_Tp2 (Q9LD13), Q9LD12
